leg (ZFIN:ZDB-GENE-070117-2166)
GO-CAM causal activity model. Organism: Danio rerio.

Annotated activities:
- ZDB-GENE-070117-2166 acts causally upstream of or within regulation of heart contraction [mutant phenotype: PMID 9007249]